Relations of Homo sapiens NACA in PhosphoSitePlus, through Pathway Commons

NACA has its phosphorylation controlled by GSK3B [PMID 15005626, 18669648, 19690332, 21659604, 21712546, 21983960 and 3 more]; ILK [PMID 15299025].